SLIT-ROBO signaling in angiogenesis
KEGG network element N01945, Homo sapiens
Type: Reference

## Definition
SLIT2/3 == ROBO1/4 -> (CDC42,(PXN,GIT1),UNC5B)

## Steps
1) SLIT2/3 (SLIT2, SLIT3) forms a complex with ROBO1/4 (ROBO1, ROBO4).
2) ROBO1/4 activates (CDC42,(PXN,GIT1),UNC5B) ((CDC42, (PXN, GIT1), UNC5B)).

## Genes
SLIT2; slit guidance ligand 2 (GeneID 9353)
SLIT3; slit guidance ligand 3 (GeneID 6586)
ROBO1; roundabout guidance receptor 1 (GeneID 6091)
ROBO4; roundabout guidance receptor 4 (GeneID 54538)
CDC42; cell division cycle 42 (GeneID 998)
PXN; paxillin (GeneID 5829)
GIT1; GIT ArfGAP 1 (GeneID 28964)
UNC5B; unc-5 netrin receptor B (GeneID 219699)

## Network maps
IgSF CAM signaling (nt06546)

## Pathways
IGSF CAM signaling (hsa04517)

## References
Yadav SS and Narayan G. Role of ROBO4 signalling in developmental and pathological angiogenesis. Biomed Res Int 2014:683025 (2014) doi:10.1155/2014/683025
Ballard MS and Hinck L. A roundabout way to cancer. Adv Cancer Res 114:187-235 (2012) doi:10.1016/B978-0-12-386503-8.00005-3
Tong M et al. The Role of the Slit/Robo Signaling Pathway. J Cancer 10:2694-2705 (2019) doi:10.7150/jca.31877
